Causal activity model. Organism: Mus musculus.

1. activity of Ccdc188 [PMID 39292630]
   is causally upstream of or within single fertilization [PMID 39292630]

2. activity of Ccdc188 [PMID 39292630]
   is causally upstream of or within step 3 (sperm mitochondrial sheath assembly) [PMID 39292630]

3. sperm mitochondrial sheath assembly
   occurs in: cauda epididymis [PMID 39292630]

4. activity of Ccdc188 [PMID 39292630]
   is causally upstream of or within sperm mitochondrion organization [PMID 39292630]

5. activity of Ccdc188 [PMID 39292630]
   is causally upstream of or within spermatogenesis [PMID 39292630]

6. activity of Ccdc188 [PMID 39292630]
   is causally upstream of or within step 7 (cellular component organization) [PMID 39292630]

7. cellular component organization
   occurs in: sperm head-tail coupling apparatus [PMID 39292630]

8. activity of Ccdc188 [PMID 39292630]
   occurs in: testis [PMID 39292630]

9. activity of Ccdc188 [PMID 39292630]
   is causally upstream of or within spermatid nucleus differentiation [PMID 39292630]

10. activity of Ccdc188 [PMID 39292630]
   is causally upstream of or within spermatid development [PMID 39292630]

Gene products: Ccdc188

Model: Ccdc188 mouse PMID:39292630